Interconnection between altered ER–PM junctions and Golgi disorganization during prostate cancer progression
Dynamic Shifts in ER–Plasma Membrane Junctions Signaling Define Pro‐Metastatic N‐Glycosylation and Predict Prostate Cancer Progression. Amanda J. Macke, et al. Adv Sci (Weinh). 2026 May;13(30). PMC13248819, F10

Interconnection between altered ER–PM junctions and Golgi disorganization during prostate cancer progression. (A) Primary tumor growth is characterized by increased ER–PM signaling, mediated by elevated STIM1/ORP5, and Golgi expansion, which supports enhanced protein secretion. (B) Transition to metastasis involves a reduction in STIM1/ORP5 and Golgi fragmentation, triggering: (C) ER stress response activation, particularly via the ATF6 pathway; (D) enhanced AR signaling; and (E) increased MGAT5‐mediated glycosylation, promoting Integrin‐Gal‐3 clustering at the cell surface. These events collectively enhance the metastatic potential of PCa cells (F), promoting lymph node and visceral metastases. In bone metastases, however, PCa cells often recapitulate the phenotype observed in the primary tumor

Candidate Homo sapiens genes, from OCR of the figure and alias matching: STIM1, AR, MGAT5
